PLOD3 (Homo sapiens): relations recorded in Recon X
These relations were computed from reaction records, so a cited paper may support only one of the underlying steps.

PLOD3 catalyses a step that follows the step catalysed by ABCD1 [PMID 14598172]; BCAT1 [PMID 6933702, 9165094]; FASN [PMID 4424886, 4441366, 5099217, 8329439, 10585886, 14598172 and 2 more]; GOT1 [PMID 2225456, 3346220, 6930651, 7113743, 15189131]; GPT [PMID 9866202, 11863375, 16489927]; GPT2 [PMID 9866202, 11863375, 16489927]; IDH1 [PMID 319948, 894284, 3003502, 4436326, 5114531, 10521434]; IDH2 [PMID 319948, 894284, 3003502, 4436326, 5114531]; KYAT1 [PMID 8908429, 10559215, 10756023]; PSAT1 [PMID 12633500]; SLC13A3 [PMID 10099705, 10794676]; SLC25A11 [PMID 14598172]; SLC25A21 [PMID 11083877]; SLC7A9 [PMID 12739169].
PLOD3 catalyses a step that precedes the step catalysed by FASN [PMID 4424886, 4441366, 5099217, 8329439, 10585886, 14598172 and 2 more]; SLC13A2 [PMID 8946005, 8967342]; SLC25A10 [PMID 14598172]; UROD [PMID 4424886, 4441366, 5099217, 8329439, 10585886, 14598172].
PLOD3 controls consumption of 2-oxoglutarate(2-); procollagen L-lysine.
PLOD3 controls production of erythro-5-hydroxy-L-lysinium(1+); succinate(2-).